MNXR206608: reaction in the MetaNetX namespace

Reaction: H(+) + 20-hydroxy-leukotriene B4 + O2 + NADPH = NADP(+) + 20,20-dihydroxyleukotriene B4(1-) + H2O
Mass and charge balanced.
Compounds:
- H(+) (MNXM1; mnx:PROTON), H, charge 1, SMILES [H+]
- 20-hydroxy-leukotriene B4 (MNXM727151; chebi:57460), C20H31O5, charge -1, SMILES O=C([O-])CCC[C@H](O)/C=C\C=C\C=C\[C@H](O)C/C=C\CCCCCO
- O2 (MNXM735438; chebi:15379), O2, charge 0, SMILES O=O
- NADPH (MNXM738702; chebi:57783), C21H26N7O17P3, charge -4, SMILES NC(=O)C1=CN([C@@H]2O[C@H](COP(=O)([O-])OP(=O)([O-])OC[C@H]3O[C@@H](N4C=NC5=C4N=CN=C5N)[C@H](OP(=O)([O-])[O-])[C@@H]3O)[C@@H](O)[C@H]2O)C=CC1
- NADP(+) (MNXM5; chebi:58349), C21H25N7O17P3, charge -3, SMILES NC(=O)C1=CC=C[N+]([C@@H]2O[C@H](COP(=O)([O-])OP(=O)([O-])OC[C@H]3O[C@@H](N4C=NC5=C4N=CN=C5N)[C@H](OP(=O)([O-])[O-])[C@@H]3O)[C@@H](O)[C@H]2O)=C1
- 20,20-dihydroxyleukotriene B4(1-) (MNXM734700; chebi:133437), C20H31O6, charge -1, SMILES O=C([O-])CCC[C@H](O)/C=C\C=C\C=C\[C@H](O)C/C=C\CCCCC(O)O
- H2O (WATER; mnx:WATER), H2O, charge 0, SMILES [H]O[H]

The same reaction in each source database:
- VMH RE3014C: O2 + h + Nicotinamide adenine dinucleotide phosphate - reduced + w-hydroxyl leukotriene B4 => Water + Nicotinamide adenine dinucleotide phosphate + 20-dihydroxyleukotriene B4
- VMH RE3014R: O2 + h + Nicotinamide adenine dinucleotide phosphate - reduced + w-hydroxyl leukotriene B4 => Water + Nicotinamide adenine dinucleotide phosphate + 20-dihydroxyleukotriene B4
